Polysorbates
Homo sapiens, Comparative Toxicogenomics Database, MeSH D011136

Polysorbates results in increased expression of mRNA:
- ATF3, CXCL8, CYP2E1 (PMID 38309685)
- HMOX1 (PMID 26244607)

Polysorbates results in decreased expression of mRNA:
- CLDN1, TJP1 (PMID 38309685)

Polysorbates results in increased expression of protein:
- CD86 (PMID 19665512)

Polysorbates affects the expression of mRNA:
- IL1B (PMID 38309685)

Interactions in context:
- Polysorbates inhibits the reaction [Acrylamide results in decreased expression of ATF3 mRNA] (PMID 38309685)
- Acrylamide promotes the reaction [Polysorbates results in increased expression of CYP2E1 mRNA] (PMID 38309685)
- Polysorbates inhibits the reaction [1,1-diethyl-2-hydroxy-2-nitrosohydrazine results in increased activity of [GUCY1A1 protein binds to GUCY1B1 protein]] (PMID 22171090)
- Polysorbates promotes the reaction [protoporphyrin IX results in increased activity of [GUCY1A1 protein binds to GUCY1B1 protein]] (PMID 22171090)
- Polysorbates inhibits the reaction [Heme binds to GUCY1B1 protein] (PMID 22171090)

Effects on cell and tissue processes:
- [abamectin co-treated with Polysorbates co-treated with Emulsifying Agents] affects plasma membrane organization, in Caco-2 Cells (PMID 34417632)
- Polysorbates affects plasma membrane organization, in Caco-2 Cells (PMID 34417632)
- [abamectin co-treated with Polysorbates co-treated with Emulsifying Agents] results in increased positive regulation of cell death, in Caco-2 Cells (PMID 34417632)
- Polysorbates results in increased positive regulation of membrane permeability, in Intestine, Small, Epithelial Cells, Cell Line, Hep G2 Cells (PMID 38309685)
- [Polysorbates co-treated with Emulsifying Agents] affects the reaction [abamectin results in increased transepithelial transport], in Caco-2 Cells (PMID 34417632)
- [Polysorbates co-treated with Emulsifying Agents] affects the reaction [[abamectin results in increased transepithelial transport] which results in increased secretion of avermectin B(1)a], in Caco-2 Cells (PMID 34417632)
